Brain regionalization and eye patterning enabled by nr2f1a Drer
Organism: Danio rerio
Type: Gene Ontology causal activity model
Gene products: nr2f1a, nr2f1b, nr2f2

Activities:
1. activity of nr2f1a [mutant phenotype: PMID 38263801]
   is causally upstream of or within brain segmentation [mutant phenotype: PMID 38263801]
2. activity of nr2f1b [mutant phenotype: PMID 38263801]
   is causally upstream of or within brain segmentation [mutant phenotype: PMID 38263801]
3. activity of nr2f2 [mutant phenotype: PMID 38263801]
   is causally upstream of or within brain segmentation [mutant phenotype: PMID 38263801]